MNXR134981: Pectin transport in via proton symport

Reaction: PMF (MNXM01) [side 1] + Pectin (MNXM91259) [side 1] = PMF (MNXM01) [side 2] + Pectin (MNXM91259) [side 2]
Mass and charge balanced. Transport between compartments.
Compounds:
- PMF (MNXM01; mnx:PMF), H, charge 1, SMILES [H+]
- Pectin (MNXM91259; seedM:cpd11601)

The same reaction in each source database:
- ModelSEED rxn05688 (Pectin transport in via proton symport): H+ [outside] + Pectin [outside] = H+ [inside] + Pectin [inside]
